putrescine biosynthesis I

Organism: Mus musculus
Source: MouseCyc (gene list; steps from MetaCyc)

Identifier: PWY-40
Pathway class: Putrescine Biosynthesis
Part of: superpathway of polyamine biosynthesis I; superpathway of putrescine biosynthesis
Linked pathways: putrescine -> spermidine biosynthesis I
Expected taxonomic range: Vertebrata; Bacteria

Reactions in order:
1. L-arginine + H+ => agmatine + CO2 (EC 4.1.1.19; ARGDECARBOX-RXN; location: periplasm (sensu Gram-negative Bacteria), cytosol)
2. agmatine + H2O => putrescine + urea (EC 3.5.3.11; AGMATIN-RXN)

Genes (1): Agmat
